Novel Thieno [2,3-b]pyridine Anticancer Compound Lowers Cancer Stem Cell Fraction Inducing Shift of Lipid to Glucose Metabolism
Novel Thieno [2,3-b]pyridine Anticancer Compound Lowers Cancer Stem Cell Fraction Inducing Shift of Lipid to Glucose Metabolism. Matij Pervan, et al. Int J Mol Sci. 2022 Oct;23(19):11457. PMC9569594, F10

Pathway of Gg3Cer and GalNAc-GM1b glycosphingolipid synthesis in MDA-MB-231 cells. The designation of the glycosphingolipids and their core structures follow the IUPAC-IUB recommendations []. Only transferases B4GALNT1, B4GALT5 and ST3GAL2, which are among the most consistently malignancy-associated enzymes [], are marked at corresponding steps of synthesis. The relative concentrations of the metabolites.

Possible Homo sapiens genes, matched automatically to the figure's text: GAL, B4GALNT1, ST3GAL2
